Reaction: H(+) (MNXM1) + ADP (MNXM40333) + gamma-L-glutamyl-L-cysteine (MNXM735669) + phosphate (MNXM9) = ATP (MNXM3) + L-cysteine (MNXM738068) + L-glutamate (MNXM741173)
Mass and charge balanced.
Compounds:
- H(+) (MNXM1; mnx:PROTON), H, charge 1, SMILES [H+]
- ADP (MNXM40333; chebi:456216), C10H12N5O10P2, charge -3, SMILES NC1=NC=NC2=C1N=CN2[C@@H]1O[C@H](COP(=O)([O-])OP(=O)([O-])[O-])[C@@H](O)[C@H]1O
- gamma-L-glutamyl-L-cysteine (MNXM735669; chebi:58173), C8H13N2O5S, charge -1, SMILES [NH3+][C@@H](CCC(=O)N[C@@H](CS)C(=O)[O-])C(=O)[O-]
- phosphate (MNXM9; chebi:43474), HO4P, charge -2, SMILES [H]OP(=O)([O-])[O-]
- ATP (MNXM3; chebi:30616), C10H12N5O13P3, charge -4, SMILES NC1=NC=NC2=C1N=CN2[C@@H]1O[C@H](COP(=O)([O-])OP(=O)([O-])OP(=O)([O-])[O-])[C@@H](O)[C@H]1O
- L-cysteine (MNXM738068; chebi:35235), C3H7NO2S, charge 0, SMILES [NH3+][C@@H](CS)C(=O)[O-]
- L-glutamate (MNXM741173; chebi:29985), C5H8NO4, charge -1, SMILES [NH3+][C@@H](CCC(=O)[O-])C(=O)[O-]

The same reaction in each source database:
- BiGG: ADP C10H12N5O10P2 + Gamma-L-Glutamyl-L-cysteine + H+ + Phosphate = ATP C10H12N5O13P3 + L-Cysteine + L-Glutamate
- KEGG: ATP + L-Glutamate + L-Cysteine <=> ADP + Orthophosphate + gamma-L-Glutamyl-L-cysteine
- MetaCyc: L-glutamate + L-cysteine + ATP => gamma-L-glutamyl-L-cysteine + ADP + phosphate + H+
- Rhea: L-cysteine + L-glutamate + ATP = gamma-L-glutamyl-L-cysteine + ADP + phosphate + H(+)
- SABIO-RK: ATP + L-Glutamate + L-Cysteine = ADP + Phosphate + gamma-L-Glutamyl-L-cysteine
- ModelSEED: ATP + L-Glutamate + L-Cysteine = ADP + Phosphate + H+ + gamma-Glutamylcysteine
- VMH: ATP + L-glutamate + L-cysteine => h + ADP + hydrogenphosphate + gamma-L-Glutamyl-L-cysteine

Names: Glutamate---cysteine ligase; Gamma-glutamylcysteine synthetase; L-glutamate:L-cysteine gamma-ligase (ADP-forming); Gamma-glutamyl-L-cysteine synthetase; L-Glutamate:L-cysteine gamma-ligase (ADP-forming); R00894; gamma-glutamyl-L-cysteine synthetase; gamma-glutamylcysteine synthetase; gamma-glutamylcysteinyl synthetase; glutamate--cysteine ligase; glutamate-cysteine ligase; GLUTCYSLIG-RXN.d
EC numbers: 6.3.2.2 (glutamate--cysteine ligase)
Source identifiers: BiGG GCL, BiGG GLUCYS, KEGG R00894, MetaCyc GLUTCYSLIG-RXN, Rhea 13285, SABIO-RK 1217, ModelSEED rxn00646, ModelSEED rxn27893, VMH GLUCYS
MetaNetX MNXR100074
